Extracellular vesicles produced by the human commensal gut bacterium Bacteroides thetaiotaomicron affect host immune pathways in a cell‐type specific manner that are altered in inflammatory bowel disease
Extracellular vesicles produced by the human commensal gut bacterium Bacteroides thetaiotaomicron affect host immune pathways in a cell‐type specific manner that are altered in inflammatory bowel disease. Lejla Gul, et al. J Extracell Vesicles. 2022 Jan;11(1):e12189. PMC8783345, F5

TLR pathway in monocytes. Edges between nodes represent protein‐protein interactions. Figures have been created with Cytoscape (Shannon et al., )

Candidate Homo sapiens genes, from OCR of the figure and alias matching: TH, TAM, MAG, SON, AN, PROC, MAL
